Kinetic measurements of one enzymatic reaction
Mus musculus: non-specific protein-tyrosine kinase (EC 2.7.10.2), Cntfr (O88507), Jak1 (P52332), Ifna1 (P01572), Cntfr (O88507), Jak1 (P52332), Ifna1 (P01572), Stat1 (P42225), Stat1 (P42225). Source: Control mechanism of JAK/STAT signal transduction pathway (PMID 12527385).
  - forward direction; tissue liver; unimolecular rate constant 0.4 s^-1

Reaction: ((IFNRJ2_activated)(STAT1)) <-> STAT1_activated + IFNRJ2_activated (SABIO-RK)